hypothetical protein (PA4373)

Organism: Pseudomonas aeruginosa PAO1
Location: Cytoplasmic Membrane
Specific function: protein binding

Gene Ontology:
Function: protein binding